A KEGG ortholog group

## Diseases
* Myotonic dystrophy (H00568)

## Functional classification
* KEGG Orthology (KO) > Brite Hierarchies > Protein families: genetic information processing > Transcription factors
* Transcription factors > Eukaryotic type > Zinc finger > Other zinc fingers

This ortholog is cellular nucleic acid-binding protein.
KEGG ortholog K09250
Symbol: CNBP

## Genes in model organisms
* Homo sapiens (human): ZCCHC13, CNBP
* Mus musculus (house mouse): Cnbp, Zcchc13
* Drosophila melanogaster (fruit fly): CNBP
* Caenorhabditis elegans (nematode): K08D12.3
* Saccharomyces cerevisiae (budding yeast): GIS2
* Arabidopsis thaliana (thale cress): AT1G75560, CSP3, CSDP1
* Rattus norvegicus (rat): Zcchc13, Cnbp
* Danio rerio (zebrafish): cnbpa, cnbpb
* Schizosaccharomyces pombe (fission yeast): byr3
* Oryza sativa japonica (Japanese rice): 4328119, 4334596, 4349279

## References
* Gerbasi VR and Link AJ. The myotonic dystrophy type 2 protein ZNF9 is part of an ITAF complex that promotes cap-independent translation. Mol Cell Proteomics 6:1049-58 (2007) doi:10.1074/mcp.M600384-MCP200
* Sammons MA et al. ZNF9 activation of IRES-mediated translation of the human ODC mRNA is decreased in myotonic dystrophy type 2. PLoS One 5:e9301 (2010) doi:10.1371/journal.pone.0009301
